Organism: Plasmodium falciparum 3D7
Source: Malaria Parasite Metabolic Pathways (MPMP)

Proteins in the map:
- PF3D7_1150400: erythrocyte membrane protein 1, PfEMP1
- PF3D7_0922500: phosphoglycerate kinase
- PF3D7_0413600: 26S protease regulatory subunit 6B, putative; 26S proteasome AAA-ATPase subunit RPT3
- PF3D7_1219000: formin 2
- PF3D7_0203000: repetitive organellar protein, putative
- PF3D7_1347500: DNA/RNA-binding protein Alba 4
- PF3D7_1202400: peptidyl-prolyl cis-trans isomerase
- PF3D7_1330600
- PF3D7_0619400: cell division cycle protein 48 homologue, putative
- PF3D7_0104200: StAR-related lipid transfer protein
- PF3D7_0917900: PfHsp70-2
- PF3D7_1200600: erythrocyte membrane protein 1, PfEMP1
- PF3D7_1124700: GrpE protein homolog, mitochondrial, putative
- PF3D7_0827900: protein disulfide isomerase
- PF3D7_0818900: PfHsp70-1
- PF3D7_1117700: GTP-binding nuclear protein RAN/TC4
- PF3D7_1443900: heat shock protein 90, putative
- PF3D7_0708400: heat shock protein 90
- PF3D7_1311800: M1-family alanyl aminopeptidase
- PF3D7_1454400: aminopeptidase P
- PF3D7_1134000: PfHsp70-3
- PF3D7_1239800: conserved Plasmodium protein, unknown function
- PF3D7_0603900: conserved Plasmodium protein, unknown function
- PF3D7_1015600: heat shock protein 60
- PF3D7_1404900: conserved Plasmodium protein, unknown function
- PF3D7_0803800: proteasome subunit beta type-4
- PF3D7_1015900: enolase

Pathway name: Redox-proteome changes induced by chloroquine across the intraerythrocytic stages of P. falciparum Dd2

Category: Drug > Mode of action
